# P-type Ca2+ transporter type 2A
KEGG ortholog K05853
Symbol: ATP2A
EC: 7.2.2.10

## Pathways
Calcium signaling pathway (map04020)
cGMP-PKG signaling pathway (map04022)
cAMP signaling pathway (map04024)
Efferocytosis (map04148)
Cardiac muscle contraction (map04260)
Adrenergic signaling in cardiomyocytes (map04261)
Osteoclast differentiation (map04380)
Thyroid hormone signaling pathway (map04919)
Pancreatic secretion (map04972)
Alzheimer disease (map05010)
Spinocerebellar ataxia (map05017)
Pathways of neurodegeneration - multiple diseases (map05022)
Hypertrophic cardiomyopathy (map05410)
Arrhythmogenic right ventricular cardiomyopathy (map05412)
Dilated cardiomyopathy (map05414)
Diabetic cardiomyopathy (map05415)

## Diseases
Darier disease (H00715)
Acrokeratosis verruciformis (H00755)
Brody myopathy (H01129)

## Functional classification
Enzymes > 7. Translocases > 7.2  Catalysing the translocation of inorganic cations > 7.2.2  Linked to the hydrolysis of a nucleoside triphosphate > 7.2.2.10  P-type Ca2+ transporter

## Genes in model organisms
Homo sapiens (human): ATP2A1, ATP2A2, ATP2A3
Mus musculus (house mouse): Atp2a1, Atp2a2, Atp2a3
Drosophila melanogaster (fruit fly): SERCA
Caenorhabditis elegans (nematode): sca-1
Arabidopsis thaliana (thale cress): ECA3
Rattus norvegicus (rat): Atp2a1, Atp2a3, Atp2a2
Danio rerio (zebrafish): atp2a1, atp2a2a, atp2a1l, si:dkey-28b4.8, atp2a2b, atp2a3
Oryza sativa japonica (Japanese rice): 4333998

## Cross-references
GO: 0005388
TC: 3.A.3.2

## References
Zhang Y et al. Characterization of cDNA and genomic DNA encoding SERCA1, the Ca(2+)-ATPase of human fast-twitch skeletal muscle sarcoplasmic reticulum, and its elimination as  a candidate gene for Brody disease. Genomics 30:415-24 (1995) PMID:8825625
Lytton J and MacLennan DH. Molecular cloning of cDNAs from human kidney coding for two alternatively spliced products of the cardiac Ca2+-ATPase gene. J Biol Chem 263:15024-31 (1988) PMID:2844796
